# TBXA2R
Type: protein
Organism: Homo sapiens
Identifier: P21731-2
Protein name: Thromboxane A2 receptor

Curated causal relations that act on it:
GRK2 (G protein-coupled receptor kinase 2) down-regulates the activity of TBXA2R by phosphorylation at Ser239 (AQQRPRDsEVEMMAQ), Ser357 (RLPGSSDsRASASRA).
  Evidence (PMID 16956790; Homo sapiens; done): These data suggest a model whereby agonist-induced PKC phosphorylation of Ser(145) partially impairs TPbeta signalling while GRK2/3 phosphorylation at both Ser(239) and Ser(357) within its IC(3) and C-tail domains, respectively, sterically inhibits G-protein coupling, profoundly desensitizing signalling, and promotes beta-arrestin association and, in turn, facilitates TPbeta internalization.

GRK3 (G protein-coupled receptor kinase 3) down-regulates the activity of TBXA2R by phosphorylation at Ser357 (RLPGSSDsRASASRA), Ser239 (AQQRPRDsEVEMMAQ).
  Evidence (PMID 16956790; Homo sapiens; done): These data suggest a model whereby agonist-induced PKC phosphorylation of Ser(145) partially impairs TPbeta signalling while GRK2/3 phosphorylation at both Ser(239) and Ser(357) within its IC(3) and C-tail domains, respectively, sterically inhibits G-protein coupling, profoundly desensitizing signalling, and promotes beta-arrestin association and, in turn, facilitates TPbeta internalization.

PRKCA (Protein kinase C alpha type) down-regulates the activity of TBXA2R by phosphorylation at Ser145 (FSRPAVAsQRRAWAT).
  Evidence (PMID 16956790; Homo sapiens; done): These data suggest a model whereby agonist-induced PKC phosphorylation of Ser(145) partially impairs TPbeta signalling while GRK2/3 phosphorylation at both Ser(239) and Ser(357) within its IC(3) and C-tail domains, respectively, sterically inhibits G-protein coupling, profoundly desensitizing signalling, and promotes beta-arrestin association and, in turn, facilitates TPbeta internalization.